RHEA:53100: 2-hydroxyestrone + S-adenosyl-L-methionine = 2-methoxyestrone + S-adenosyl-L-homocysteine + H(+)

Participants:
- 2-hydroxyestrone: CHEBI:1156; formula C18H22O3, charge 0; SMILES C[C@]12CC[C@@H]3c4cc(O)c(O)cc4CC[C@H]3[C@@H]1CCC2=O
- S-adenosyl-L-methionine [S-adenosyl-L-methionine zwitterion]: CHEBI:59789; formula C15H23N6O5S, charge 1; SMILES C[S+](CC[C@H]([NH3+])C(=O)[O-])C[C@H]1O[C@@H](n2cnc3c(N)ncnc32)[C@H](O)[C@@H]1O
- 2-methoxyestrone: CHEBI:1189; formula C19H24O3, charge 0; SMILES COc1cc2c(cc1O)CC[C@@H]1[C@@H]2CC[C@]2(C)C(=O)CC[C@@H]12
- S-adenosyl-L-homocysteine [S-adenosyl-L-homocysteine zwitterion]: CHEBI:57856; formula C14H20N6O5S, charge 0; SMILES Nc1ncnc2c1ncn2[C@@H]1O[C@H](CSCC[C@H]([NH3+])C(=O)[O-])[C@@H](O)[C@H]1O
- H(+) [hydron]: CHEBI:15378; formula H, charge 1; SMILES [H+]
Reaction SMILES (left to right): [H][C@@]12CCC3=C(C=C(O)C(O)=C3)[C@@]1([H])CC[C@]1(C)C(=O)CC[C@@]21[H].C[S+](CC[C@H]([NH3+])C(=O)[O-])C[C@H]1O[C@@H](N2C=NC3=C2N=CN=C3N)[C@H](O)[C@@H]1O>>[H][C@@]12CCC3=C(C=C(OC)C(O)=C3)[C@@]1([H])CC[C@]1(C)C(=O)CC[C@@]21[H].NC1=NC=NC2=C1N=CN2[C@@H]1O[C@H](CSCC[C@H]([NH3+])C(=O)[O-])[C@@H](O)[C@H]1O.[H+]
Status: approved, chemically balanced.

Enzymes curated in Swiss-Prot (6 proteins, 6 organisms):
- Homo sapiens (Human): COMT, Catechol O-methyltransferase (P21964; physiological direction left-to-right; experimental; PMID:11559542)
- Bos taurus (Bovine): COMT, Catechol O-methyltransferase (A7MBI7; physiological direction left-to-right; by similarity)
- Equus caballus (Horse): COMT, Catechol O-methyltransferase (Q5H879; physiological direction left-to-right; by similarity)
- Mus musculus (Mouse): Comt, Catechol O-methyltransferase (O88587; physiological direction left-to-right; by similarity)
- Rattus norvegicus (Rat): Comt, Catechol O-methyltransferase (P22734; physiological direction left-to-right; by similarity)
- Sus scrofa (Pig): COMT, Catechol O-methyltransferase (Q99028; physiological direction left-to-right; by similarity)

Literature: PMID:11559542
